TLX3 (T-cell leukemia homeobox 3)
Signalling relations curated in SPIKE. Organism: Homo sapiens.

- Interacts with: ATP6V0D1 (IP) [PMID 16713569]; NUDT21 (IP) [PMID 16713569]